Compound: dTDP-2,3,6-trideoxy-3-C-methyl-4-O-methyl-3-nitroso-beta-L-arabino-hexopyranose
KEGG compound C20767

Properties
  Formula: C18H29N3O14P2
  Exact mass: 573.1125
  Mol weight: 573.38

Reactions
  dTDP-N-hydroxy-beta-L-evernosamine + NADPH + H+ + Oxygen <=> dTDP-2,3,6-trideoxy-3-C-methyl-4-O-methyl-3-nitroso-beta-L-arabino-hexopyranose + NADP+ + 2 H2O (R10663, EC 1.14.13.187)
  dTDP-beta-L-evernosamine + 2 NADPH + 2 H+ + 2 Oxygen <=> dTDP-2,3,6-trideoxy-3-C-methyl-4-O-methyl-3-nitroso-beta-L-arabino-hexopyranose + 2 NADP+ + 3 H2O (R10664, EC 1.14.13.187)

Cross-references
  PubChem: 254741235
